sphingomyelin metabolism

3 reactions in ModelSEED biochemistry, ordered through shared intermediates.

1. Sphingomyelin cholinephosphohydrolase (rxn01844): H2O + Sphingomyelin <=> H+ + Ceramide + Phosphocholine. EC 3.1.4.12
2. sphingomyelin deacylase (rxn22785): H2O + Sphingomyelins <=> Sphingosyl-phosphocholine + Fatty-Acids. EC 3.5.1.109
3. unnamed reaction (rxn46404): H2O + H+ + Sphingomyelin <=> Sphingosyl-phosphocholine + Fatty-Acids

Classes: Sphingolipid Biosynthesis; Fatty Acid and Lipid Biosynthesis

Contained in: sphingolipid biosynthesis (mammals)